SLITRK1 (SLIT and NTRK like family member 1)
Homo sapiens, PhosphoSitePlus regulatory sites

Protein type: Cell development/differentiation; Membrane protein, integral
UniProt: Q96PX8

Modified sites with a known effect (1):
- S695 phosphorylation: DCGSHSLsD______ | function: molecular association, regulation | process: cell growth, altered | protein binding: 14-3-3 beta (induced) | PMID 19640509
